Pathway: pyridoxal 5'-phosphate salvage
Organism: Sus scrofa (Pig)

Class: Cofactor metabolism

Sub-pathway: pyridoxal 5'-phosphate from pyridoxal
Step 1 of 1: Pyridoxal kinase, gene PDXK, UniProt O46560, EC 2.7.1.35
  pyridoxal + ATP => pyridoxal 5'-phosphate + ADP + H(+) [RHEA:10224] PMID:9924807
  pyridoxamine + ATP => pyridoxamine 5'-phosphate + ADP + H(+) [RHEA:25104]
  pyridoxine + ATP => pyridoxine 5'-phosphate + ADP + H(+) [RHEA:25108]
  Cofactors: Zn(2+), Mg(2+)
  Regulation: Activity is increased in the presence of K(+)or Na(+).
  Location: Cytoplasm, cytosol
  Function: Catalyzes the phosphorylation of the dietary vitamin B6 vitamers pyridoxal (PL), pyridoxine (PN) and pyridoxamine (PM) to form pyridoxal 5'-phosphate (PLP), pyridoxine 5'-phosphate (PNP) and pyridoxamine 5'-phosphate (PMP), respectively (Probable) (PubMed:9924807). PLP is the active form of vitamin B6, and acts as a cofactor for over 140 different enzymatic reactions (By similarity).
  Evidence for the pathway: by similarity

Sub-pathway: pyridoxamine 5'-phosphate from pyridoxamine
Step 1 of 1: Pyridoxal kinase, gene PDXK, UniProt O46560, EC 2.7.1.35
  pyridoxal + ATP => pyridoxal 5'-phosphate + ADP + H(+) [RHEA:10224] PMID:9924807
  pyridoxamine + ATP => pyridoxamine 5'-phosphate + ADP + H(+) [RHEA:25104]
  pyridoxine + ATP => pyridoxine 5'-phosphate + ADP + H(+) [RHEA:25108]
  Cofactors: Zn(2+), Mg(2+)
  Regulation: Activity is increased in the presence of K(+)or Na(+).
  Location: Cytoplasm, cytosol
  Function: Catalyzes the phosphorylation of the dietary vitamin B6 vitamers pyridoxal (PL), pyridoxine (PN) and pyridoxamine (PM) to form pyridoxal 5'-phosphate (PLP), pyridoxine 5'-phosphate (PNP) and pyridoxamine 5'-phosphate (PMP), respectively (Probable) (PubMed:9924807). PLP is the active form of vitamin B6, and acts as a cofactor for over 140 different enzymatic reactions (By similarity).
  Evidence for the pathway: by similarity

Sub-pathway: pyridoxine 5'-phosphate from pyridoxine
Step 1 of 1: Pyridoxal kinase, gene PDXK, UniProt O46560, EC 2.7.1.35
  pyridoxal + ATP => pyridoxal 5'-phosphate + ADP + H(+) [RHEA:10224] PMID:9924807
  pyridoxamine + ATP => pyridoxamine 5'-phosphate + ADP + H(+) [RHEA:25104]
  pyridoxine + ATP => pyridoxine 5'-phosphate + ADP + H(+) [RHEA:25108]
  Cofactors: Zn(2+), Mg(2+)
  Regulation: Activity is increased in the presence of K(+)or Na(+).
  Location: Cytoplasm, cytosol
  Function: Catalyzes the phosphorylation of the dietary vitamin B6 vitamers pyridoxal (PL), pyridoxine (PN) and pyridoxamine (PM) to form pyridoxal 5'-phosphate (PLP), pyridoxine 5'-phosphate (PNP) and pyridoxamine 5'-phosphate (PMP), respectively (Probable) (PubMed:9924807). PLP is the active form of vitamin B6, and acts as a cofactor for over 140 different enzymatic reactions (By similarity).
  Evidence for the pathway: by similarity
